# SETD2
Type: protein
Organism: Homo sapiens
Identifier: Q9BYW2
Protein name: Histone-lysine N-methyltransferase SETD2

Targets:
SETD2 is a component of Iws1:Spt6:CTD complex (complex). PMID 19141475
SETD2 up-regulates the activity of STAT1 by methylation at Lys525. PMID 28753426
SETD2 up-regulates the activity of TUBA1B by methylation at Lys40. PMID 27518565
SETD2 increases the expression of FOXO (protein family) by transcriptional regulation (indirect). PMID 18158893
SETD2 increases the expression of FOXO3 by transcriptional regulation (indirect). PMID 18158893
SETD2 up-regulates the activity of H3C1 by trimethylation at Lys37. PMID 16118227